NDUFAF7 (Homo sapiens): relations recorded in Comparative Toxicogenomics Database
Pathway Commons computed the links between genes from records about chemicals. Many just mean that two genes share a chemical or a treatment in the cited papers.

NDUFAF7 has its expression controlled by NOG [PMID 27188386].
NDUFAF7 is affected by Resveratrol [PMID 23557933]; carbamazepine [PMID 25979313]; dicrotophos [PMID 28302478]; dorsomorphin [PMID 27188386]; entinostat [PMID 26272509, 27188386]; formaldehyde [PMID 23649840]; hydrogen peroxide [PMID 18951874]; paracetamol [PMID 25704631]; temozolomide [PMID 31758290]; valproic acid [PMID 29154799].